Data on one enzyme class from the literature (BRENDA)
Reaction: (3S)-3-amino-3-(3-chloro-4-hydroxyphenyl)propanoyl-[peptidyl-carrier protein SgcC2] + FADH2 + O2 = (3S)-3-amino-3-(3-chloro-4,5-dihydroxyphenyl)propanoyl-[peptidyl-carrier protein SgcC2] + FAD + H2O

Lin, S.; van Lanen, S.G., Shen, B. Regiospecific chlorination of (S)-beta-tyrosyl-S-carrier protein catalyzed by SgcC3 in the biosynthesis of the enediyne antitumor antibiotic C-1027 (2007), J. Am. Chem. Soc., 129, 12432-12438.
Organisms: Streptomyces globisporus
Natural substrates and products: (3S)-3-amino-3-(3-chloro-4-hydroxyphenyl)propanoyl-[peptidyl-carrier protein SgcC2] + FADH2 + O2 -> (3S)-3-amino-3-(3-chloro-4,5-dihydroxyphenyl)propanoyl-[peptidyl-carrier protein SgcC2] + FAD + H2O; SgcC3 also efficiently catalyzes bromination but not fluorination or iodination
Substrates and products: (R)-alpha-tyrosyl-[SgcC2] + FADH2 + O2 -> ? (SgcC3 can utilize both (S)- and (R)-alpha-tyrosyl-[SgcC2] but not 3-hydroxy-alpha-tyrosyl-[SgcC2] as a substrate); (S)-alpha-tyrosyl-[SgcC2] + FADH2 + O2 -> ? (SgcC3 can utilize both (S)- and (R)-alpha-tyrosyl-[SgcC2] but not 3-hydroxy-alpha-tyrosyl-[SgcC2] as a substrate); no activity with 3-hydroxy-alpha-tyrosyl-S-SgcC2
Cofactors: FAD (dependent on)
Cloning: expressed in Escherichia coli BL21(DE3) cells
Purification: Ni-NTA agarose column chromatography

Lin, S.; Van Lanen, S.G.; Shen, B. Characterization of the two-component, FAD-dependent monooxygenase SgcC that requires carrier protein-tethered substrates for the biosynthesis of the enediyne antitumor antibiotic C-1027 (2008), J. Am. Chem. Soc., 130, 6616-6623.
Organisms: Streptomyces globisporus
Natural substrates and products: S-((3S)-3-amino-3-(3-chloro-4-hydroxyphenyl)propanoyl)-[peptidyl-carrier protein SgcC2] + FADH2 + O2 -> S-((3S)-3-amino-3-(3-chloro-4,5-dihydroxyphenyl)propanoyl)-[peptidyl-carrier protein SgcC2] + FAD + H2O (the enzyme is involved in the biosynthesis of the (S)-3-chloro-5-hydroxy-beta-tyrosine moiety prior to incorporation into the chromoprotein antitumor antibiotic C-1027. FADH2 is supplied by the C-1027 pathway-specific flavin reductase SgcE6)
Substrates and products: no activity with [peptidyl-carrier-protein SgcC2]-beta-tyrosyl thioester and [peptidyl-carrier-protein SgcC2]-(S)-3-hydroxy-beta-tyrosyl thioester; S-((3S)-3-amino-3-(3-bromo-4-hydroxyphenyl)propanoyl)-[peptidyl-carrier protein SgcC2] + FADH2 + O2 -> S-((3S)-3-amino-3-(3-bromo-4,5-dihydroxyphenyl)propanoyl)-[peptidyl-carrier protein SgcC2] + FAD + H2O; S-((3S)-3-amino-3-(3-chloro-4-hydroxyphenyl)propanoyl)-[peptidyl-carrier protein SgcC2] + FADH2 + O2 -> S-((3S)-3-amino-3-(3-chloro-4,5-dihydroxyphenyl)propanoyl)-[peptidyl-carrier protein SgcC2] + FAD + H2O; S-((3S)-3-amino-3-(3-fluoro-4-hydroxyphenyl)propanoyl)-[peptidyl-carrier protein SgcC2] + FADH2 + O2 -> S-((3S)-3-amino-3-(3-fluoro-4,5-dihydroxyphenyl)propanoyl)-[peptidyl-carrier protein SgcC2] + FAD + H2O; S-((3S)-3-amino-3-(3-iodo-4-hydroxyphenyl)propanoyl)-[peptidyl-carrier protein SgcC2] + FADH2 + O2 -> S-((3S)-3-amino-3-(3-iodo-4,5-dihydroxyphenyl)propanoyl)-[peptidyl-carrier protein SgcC2] + FAD + H2O; S-((3S)-3-amino-3-(3-methyl-4-hydroxyphenyl)propanoyl)-[peptidyl-carrier protein SgcC2] + FADH2 + O2 -> S-((3S)-3-amino-3-(3-methyl-4,5-dihydroxyphenyl)propanoyl)-[peptidyl-carrier protein SgcC2] + FAD + H2O
KM: 0.742 mM for S-((3S)-3-amino-3-(3-chloro-4-hydroxyphenyl)propanoyl)-[peptidyl-carrier protein SgcC2] (pH 6.0, 25°C)
kcat: 0.023 s-1 for S-((3S)-3-amino-3-(3-chloro-4-hydroxyphenyl)propanoyl)-[peptidyl-carrier protein SgcC2] (pH 6.0, 25°C)
kcat/KM: 0.031 mM-1 s-1 for S-((3S)-3-amino-3-(3-chloro-4-hydroxyphenyl)propanoyl)-[peptidyl-carrier protein SgcC2] (pH 6.0, 25°C)
Function: physiological function (the enzyme is involved in the biosynthesis of the (S)-3-chloro-5-hydroxy-beta-tyrosine moiety prior to incorporation into the chromoprotein antitumor antibiotic C-1027)
Subunits: x * 63200, calculated from sequence, SDS-PAGE
Molecular weight: 63200 Da (x * 63200, calculated from sequence, SDS-PAGE)
pH optimum: 6
pH range: 5.5-7 (pH 5.5: about 50% of maximal activity, pH 7.0: about 50% of maximal activity)
Temperature optimum: 25 °C (assay at)
Cloning: overproduced as an N-terminal His6-tagged fusion protein

Van Lanen, S.G.; Dorrestein, P.C.; Christenson, S.D.; Liu, W.; Ju, J.; Kelleher, N.L.; Shen, B. Biosynthesis of the beta-amino acid moiety of the enediyne antitumor antibiotic C-1027 featuring beta-amino acyl-S-carrier protein intermediates (2005), J. Am. Chem. Soc., 127, 11594-11595.
Organisms: Streptomyces globisporus
Natural substrates and products: (3S)-3-amino-3-(3-chloro-4-hydroxyphenyl)propanoyl-[peptidyl-carrier protein SgcC2] + FADH2 + O2 -> (3S)-3-amino-3-(3-chloro-4,5-dihydroxyphenyl)propanoyl-[peptidyl-carrier protein SgcC2] + FAD + H2O
Substrates and products: beta-aminoacyl-S-SgcC + FADH2 + O2 -> ?

Chang, C.; Lohman, J.; Cao, H.; Tan, K.; Rudolf, J.; Ma, M.; Xu, W.; Bingman, C.; Yennamalli, R.; Bigelow, L.; Babnigg, G.; Yan, X.; Joachimiak, A.; Phillips, G.; Shen, B. Crystal structures of SgcE6 and SgcC, the two-component monooxygenase that catalyzes hydroxylation of a carrier protein-tethered substrate during the biosynthesis of the enediyne antitumor antibiotic C-1027 in Streptomyces globisporus (2016), Biochemistry, 55, 5142-5154 .
Organisms: Streptomyces globisporus
Substrates and products: subunit SgcE6 is responsible for the production of FADH2. FADH2 diffuses to SgcC, where Arg119 activates an O2 molecule to form a C-4a-hydroperoxyflavin intermediate. SgcC2 interacts with SgcC and guides the (S)-3-chloro-beta-tyrosyl moiety into the active site. It is activated by conserved general base His161, which results in electrophilic attack of the hydroxy group of the C-4a-hydroperoxyflavin intermediate, introducing a hydroxy group at the C-5 position of the (S)-3-chloro-beta-tyrosyl moiety. The hydroxyflavin (FADHO-) abstracts a proton from the C-5 atom of the intermediate, resulting in the formation of the rearomatizated (S)-3-chloro-5-hydroxy-beta-tyrosyl-S-SgcC2, which then dissociates from SgcC. Finally, the hydroxyflavin (FADHOH) undergoes dehydration to form FAD, which is released and recycled by SgcE6
Crystal structure: structures of both flavin reductase subunit SgcE6, and chlorophenol-4-monooxygenase subunit SgcC, t 1.66 and 2.63 A resolution, respectively. A flexible loop near the active site of SgcE6 plays a role in FAD binding

Enzyme: EC 1.14.14.15: (3S)-3-amino-3-(3-chloro-4-hydroxyphenyl)propanoyl-[peptidyl-carrier protein SgcC2] monooxygenase.
Class: Oxidoreductases > Acting on paired donors, with incorporation or reduction of molecular oxygen > With reduced flavin or flavoprotein as one donor, and incorporation of one atom of oxygen into the other donor
Synonyms: SgcC, SgcC3, SgcE6
Lin 2007, Names used: SgcC3
Lin 2008, Names used: SgcC
Van Lanen 2005, Names used: SgcC3
Chang 2016, Protein: sgcE6 (Q8GME2), sgcC (Q8GMG6) (Q8GME2 i.e. flavin reductase subunit SgcE6, Q8GMG6 i.e. chlorophenol-4-monooxygenase subunit SgcC)
Chang 2016, Names used: SgcE6